MNXR188065: 6-deoxyerythronolide B hydroxylase

Reaction: 2 H(+) + 6-deoxyerythronolide B + 2 Reduced-ferredoxins + O2 = 2 Oxidized-ferredoxins + erythronolide B + H2O
Mass and charge balanced.
EC numbers: 1.14.15.35 (6-deoxyerythronolide B hydroxylase)

The same reaction in each source database:
- ModelSEED rxn48550: O2 + 2 H+ + 6-Deoxyerythronolide B + 2 Reduced-ferredoxins = H2O + Erythronolide B + 2 Oxidized-ferredoxins
